convulxin
Homo sapiens, Comparative Toxicogenomics Database, MeSH C028890

Convulxin results in increased phosphorylation of protein:
- AKT1, FCER1G, LAT, PRKCD, SYK (PMID 30592962)

Convulxin results in increased expression of protein:
- SELP (PMID 26482867)

Interactions in context:
- Citalopram inhibits the reaction [convulxin results in increased phosphorylation of AKT1 protein] (PMID 30592962)
- Citalopram inhibits the reaction [convulxin promotes the reaction [FCER1G protein binds to SYK protein]] (PMID 30592962)
- convulxin promotes the reaction [FCER1G protein binds to SYK protein] (PMID 30592962)
- Citalopram inhibits the reaction [convulxin results in increased phosphorylation of LAT protein] (PMID 30592962)
- Citalopram inhibits the reaction [convulxin results in increased phosphorylation of PRKCD protein] (PMID 30592962)
- Resveratrol inhibits the reaction [convulxin results in increased expression of SELP protein] (PMID 26482867)
- Citalopram inhibits the reaction [convulxin promotes the reaction [SLC6A4 protein binds to SYK protein]] (PMID 30592962)
- convulxin promotes the reaction [SLC6A4 protein binds to SYK protein] (PMID 30592962)
- 2-propylthio-D-beta,gamma-difluoromethylene ATP affects the reaction [convulxin results in increased phosphorylation of SYK protein] (PMID 30592962)
- Citalopram inhibits the reaction [convulxin results in increased phosphorylation of SYK protein] (PMID 30592962)

Effects on cell and tissue processes:
- convulxin results in increased filopodium assembly, in Blood Platelets (PMID 30592962)
- convulxin results in increased lamellipodium morphogenesis, in Blood Platelets (PMID 30592962)
- Citalopram inhibits the reaction [convulxin results in increased platelet aggregation], in Blood Platelets (PMID 30592962)
- convulxin results in increased platelet aggregation, in Blood Platelets (PMID 22311975, 30592962)
- convulxin results in increased platelet aggregation, in Plasma (PMID 21475772)
- [Ketanserin co-treated with Serotonin] affects the reaction [Citalopram inhibits the reaction [convulxin results in increased platelet aggregation]], in Blood Platelets (PMID 30592962)
- [Ketanserin co-treated with Serotonin] inhibits the reaction [convulxin results in increased platelet aggregation], in Blood Platelets (PMID 30592962)
- tablysin-15, Tabanus yao inhibits the reaction [convulxin results in increased platelet aggregation], in Plasma (PMID 21475772)
- tablysin-15, Tabanus yao inhibits the reaction [convulxin results in increased platelet aggregation], in Blood Platelets (PMID 22311975)
- Thrombin inhibits the reaction [Citalopram inhibits the reaction [convulxin results in increased platelet aggregation]], in Blood Platelets (PMID 30592962)
- Citalopram inhibits the reaction [convulxin results in increased serotonin secretion], in Blood Platelets (PMID 30592962)
- convulxin results in increased serotonin secretion, in Blood Platelets (PMID 30592962)
- Citalopram inhibits the reaction [convulxin results in increased substrate-dependent cell migration], in Blood Platelets (PMID 30592962)
- convulxin results in increased substrate-dependent cell migration, in Blood Platelets (PMID 30592962)
